Glycolysis

Organism: Gallus gallus
Source: Reactome R-GGA-352882; GO: glycolytic process (GO:0006096)

The reactions of glycolysis convert glucose 6-phosphate to pyruvate. The entire process is cytosolic. Glucose 6-phosphate is reversibly isomerized to form fructose 6-phosphate. The physiologically irreversible phosphorylation of fructose 6-phosphate to form fructose 1,6-bisphosphate is catalyzed by phosphofructokinase. In a series of reversible reactions, fructose 1,6-bisphosphate is converted to two molecules of phosphoenolpyruvate each of which then reacts with ADP to form ATP and pyruvate in a physiologically irreversible reaction.

Parent pathway: Carbohydrate metabolism

Steps in order:

(1) glucose 6-phosphate <=> fructose 6-phosphate
Inputs: G6P
Outputs: Fru(6)P
Takes place in: cytosol
Catalysed by: GPI (pgi), glucose-6-phosphate isomerase activity (EC 5.3.1.9)
Glucose phosphate isomerase catalyzes the reversible conversion of glucose 6-phosphate and fructose 6-phosphate. A cDNA corresponding to chicken GPI has been cloned and used to demonstrate that the gene is widely expressed in embryonic and adult tissues (Halbook et al. 1989). At the level of resolution provided by starch gel electrophoresis, two entities with glucose phosphate isomerase activity can be detected in chicken muscle (Scopes 1968).
Where:
  G6P = alpha-D-glucose 6-phosphate(2-)
  Fru(6)P = beta-D-fructofuranose 6-phosphate(2-)
PMID: 2754762, 5641870
Follows, from another pathway: Phosphorylation of cytosolic glucose (in Glucose transport)
Next: step 2, step 10

(2) fructose 6-phosphate + ATP => fructose 1,6-bisphosphate + ADP
Inputs: Fru(6)P + ATP
Outputs: ADP + F1,6PP
Takes place in: cytosol
Catalysed by: PFK1, 6-phosphofructokinase activity (EC 2.7.1.11)
Activated by: D-Fructose 2,6-bisphosphate
Cytosolic phosphofructokinase 1 (PFK1) catalyzes the irreversible reaction of fructose 6-phosphate and ATP to form fructose 1,6-bisphosphate and ADP in a reaction that is positively regulated by fructose 2,6-bisphosphate (Chaekal et al. 1983). In rodents and humans, two major isoforms of the enzyme are differentially regulated to meet tissue-specific requirements for glucose breakdown in response to the organism's nutritional status and need to support vigorous muscle activity. Chicken genes predicted to encode proteins similar to human liver and muscle PFK1 isoforms have been shown to be differentially expressed in chicken tissues and in response to insulin. The physiological consequences of their differential expression are unknown (Seki et al. 2006). Five additional proteins, PFK1-like1, 2, 3, 4, and 5, are predicted to have phosphofructokinase 1 activity based on OrthoMCL analysis of the ENSEMBL chicken gene set.
Where:
  F1,6PP = beta-D-fructofuranose 1,6-bisphosphate(4-)
  PFK1 = any of PFKL, PFKM, PFKP (Unknown)
  D-Fructose 2,6-bisphosphate = beta-D-fructofuranose 2,6-bisphosphate(4-)
PMID: 6312891, 16413217
Next: step 3

(3) fructose 1,6-bisphosphate <=> dihydroxyacetone phosphate + glyceraldehyde 3-phosphate
Inputs: F1,6PP
Outputs: GA3P + DHAP
Takes place in: cytosol
Catalysed by: aldolase, fructose-bisphosphate aldolase activity (EC 4.1.2.13)
Cytosolic aldolase catalyzes the reversible reaction of fructose 1,6-bisphosphate to form dihydroxyacetone phosphate and glyceraldehyde 3-phosphate. In mammals, tissue-specific aldolase isozymes have been characterized. Chicken orthologs of two of these have been found through DNA cloning experiments; the biochemical properties of the proteins they encode have not been determined (Burgess and Penhoet 1985; Meighan-Mantha and Tolan 1995).
Where:
  GA3P = D-glyceraldehyde 3-phosphate(2-)
  DHAP = glycerone phosphate(2-)
  aldolase = any of ALDOB, ALDOC
PMID: 2985560, 7768978
Next: step 4

(4) dihydroxyacetone phosphate <=> glyceraldehyde 3-phosphate
Inputs: DHAP
Outputs: GA3P
Takes place in: cytosol
Catalysed by: triosephosphate isomerase dimer, triose-phosphate isomerase activity (EC 5.3.1.1)
Cytosolic TPI1 (triosephosphate isomerase 1) catalyzes the reversible isomerization of dihydroxyacetone phosphate to form glyceraldehyde 3-phosphate (Furth et al. 1974; Straus and Gilbert 1985).
Where:
  triosephosphate isomerase dimer = complex of 2 TPI1(1-248)
PMID: 3885220, 4463937
Next: step 5

(5) Dehydrogenation of glyceraldehyde 3-phosphate to form 1,3-bisphosphoglycerate
Inputs: NAD + GA3P + Pi
Outputs: NADH + H+ + 1,3BPG
Takes place in: cytosol
Catalysed by: GAPDH tetramer, glyceraldehyde-3-phosphate dehydrogenase (NAD+) (phosphorylating) activity (EC 1.2.1.12)
Cytosolic GAPDH catalyzes the reversible reaction of glyceraldehyde 3-phosphate, NAD+, and phosphate to form 1,3-bisphosphoglycerate and NADH + H+. The active form of the enzyme is a homotetramer (Allison and Kaplan 1964; Dugaiczyk et al. 1983).
Where:
  1,3BPG = 3-phosphonato-D-glyceroyl phosphate(4-)
  GAPDH tetramer = complex of 4 GAPDH(2-333)
PMID: 14209940, 6303388
Next: step 6

(6) 1,3-bisphosphoglycerate + ADP <=> 3-phosphoglycerate + ATP
Inputs: ADP + 1,3BPG
Outputs: 3PG + ATP
Takes place in: cytosol
Catalysed by: PGK1, phosphoglycerate kinase activity (EC 2.7.2.3)
Cytosolic PGK (phosphoglycerate kinase) catalyzes the reversible reaction of 1,3-bisphosphoglycerate and ADP to form 3-phosphoglycerate and ATP. Catalytically active PGK activity has been purified from chicken muscle (Fifis and Scopes 1978) and a gene similar in sequence to known PGK genes from other species has been cloned (Rauen et al. 1994).
Where:
  3PG = 3-phosphonato-D-glycerate(3-)
PMID: 8182283, 367367
Next: step 7

(7) 3-phosphoglycerate <=> 2-phosphoglycerate
Inputs: 3PG
Outputs: 2PG
Takes place in: cytosol
Catalysed by: PGAM, phosphoglycerate mutase activity (EC 5.4.2.11, 5.4.2.12)
Cytosolic PGAM (phosphoglycerate mutase) catalyzes the reversible conversion of 3-phosphoglycerate to 2-phosphoglycerate. A protein with an amino acid sequence homologous to that of human PGAM has been identified in a high-thoughput analysis of chicken embryonic proteins (Agudo et al. 2005). Six additional proteins, PGAM1-like1, 2, and 3, PGAM2-like1 and 2, and PGAM5 are predicted to have phosphoglycerate mutase activity based on OrthoMCL analysis of the ENSEMBL chicken gene set.
Where:
  2PG = 2-phosphonato-D-glycerate(3-)
  PGAM = any of PGAM1, BPGM (RCJMB04_32o10), PGAM5 (Unknown)
PMID: 16287166
Next: step 8

(8) 2-phosphoglycerate <=> phosphoenolpyruvate + H2O
Inputs: 2PG
Outputs: PEP + H2O
Takes place in: cytosol
Catalysed by: enolase dimer, phosphopyruvate hydratase activity (EC 4.2.1.11)
Activated by: Mg2+
Cytosolic enolase catalyzes the reversible magnesium-dependent dehydration of 2-phosphoglycerate to form phosphoenolpyruvate. The active form of the enzyme is a dimer. Three enolase isoforms have been isolated and biochemically characterized, 1 (alpha), 2 (gamma), and 3 (beta), as have 1:1, 1:2, 2:2, and 3:3 enolase dimers (Russell et al. 1986; Tanaka et al. 1985, 1995, 1998).
Where:
  PEP = phosphonatoenolpyruvate
  enolase dimer = any of ENO1 homodimer, ENO1:ENO2 heterodimer, ENO2 homodimer, ENO3 homodimer
  ENO1 homodimer = complex of 2 ENO1
  ENO1:ENO2 heterodimer = complex of ENO2, ENO1
  ENO2 homodimer = complex of 2 ENO2
  ENO3 homodimer = complex of 2 ENO3
PMID: 3539098, 4093440, 9434147, 7629021
Next: step 9

(9) phosphoenolpyruvate + ADP => pyruvate + ATP
Inputs: ADP + PEP
Outputs: ATP + PYR
Takes place in: cytosol
Catalysed by: PKM2, pyruvate kinase activity (EC 2.7.1.40)
Cytosolic pyruvate kinase (PKM2) catalyzes the irreversible reaction of phosphoenolpyruvate and ADP to form pyruvate + ATP. A single entity with pyruvate kinase enzymatic activity has been visualized by starch gel electrophoresis of muscle proteins (Scopes 1968) and cDNA encoding the chicken muscle enzyme has been cloned (Lonberg and Gilbert 1983).
Where:
  PYR = pyruvate
PMID: 5641870, 6574503
Leads on, in another pathway, to: Pyruvate uptake into the mitochondrial matrix (in Pyruvate metabolism); pyruvate + NADH + H+ <=> lactate + NAD+ (in Pyruvate metabolism)

(10) fructose 6-phosphate + ATP => fructose 2,6-bisphosphate + ADP
Inputs: Fru(6)P + ATP
Outputs: ADP + D-Fructose 2,6-bisphosphate
Takes place in: cytosol
Catalysed by: phosphofructokinase 2 homodimer, 6-phosphofructo-2-kinase activity (EC 2.7.1.105)
Cytosolic phosphofructokinase 2 (PFK2) catalyzes the irreversible reaction of fructose 6-phosphate and ATP to form fructose 2,6-bisphosphate and ADP. Fructose 2,6-bisphosphate is not an intermediate in the pathway from glucose 6-phosphate to pyruvate, but rather is a strong allosteric activator of the enzyme (PFK1) that catalyzes the synthesis of fructose 1,6-bisphosphate, and in mammalian systems regulation of fructose 2,6-bisphosphate levels plays a central role in regulating the rate of glycolysis. The chicken enzyme has been purified and shown to form a catalytically active dimer, though its role in the overall regulation of glycolysis is not fully worked out (Li et al. 1993; Van Schaftingen and Hers 1986). Two additional proteins, PFK2-like1 and 2, are predicted to have phosphofructokinase 2 activity based on OrthoMCL analysis of the ENSEMBL chicken gene set. Both of these are annotated here as monomers as no data concerning their biochemical properties are available.
Where:
  phosphofructokinase 2 homodimer = complex of 2 PFKFB4 (Unknown)
PMID: 3019688, 7916593
Leads on, in another pathway, to: fructose 2,6-bisphosphate + H2O => fructose 6-phosphate + orthophosphate (in Gluconeogenesis)

Participating genes (14): ALDOB, ALDOC, ENO1, ENO2, ENO3, GAPDH, PGAM1, PGK, PKM, RCJMB04_32o10, TPI1, Unknown, pfk, pgi